Class: protein

Ligands:
TTK21 (activator, activation; human; PMID 23804093)
GNE-049 (inhibitor, inhibition; pIC50 9.0; human; PMID 28892380)
I-CBP112 (inhibitor, inhibition, selective; pKd 6.8; human)
SGC-CBP30 (inhibitor, inhibition, selective; pIC50 7.2; human; PMID 24497428)
compound 50 [PMID: 24313754] (inhibitor, inhibition; pIC50 6.2; human; PMID 24313754)
inobrodib (inhibitor, inhibition; pKd 8.8; human; PMID 33431496)
inobrodib (inhibitor, inhibition; pKd 7.8; human; PMID 34962793)
ischemin (inhibitor, inhibition; pKd 4.7; human; PMID 21513889)
pocenbrodib (inhibitor, inhibition; pIC50 8.0; human)
CBPD-268 (binding; pIC50 8.0; human; PROTAC; PMID 38477974)
CBPD-409 (binding; human; PROTAC; PMID 38530938)

Target: CREB binding lysine acetyltransferase
Family: Non-enzymatic BRD containing proteins
Genes: human CREBBP; mouse Crebbp; rat Crebbp